bisphenol A diglycidyl ether
Gadus morhua, Comparative Toxicogenomics Database, MeSH C019273

Bisphenol A diglycidyl ether results in decreased secretion of protein:
- VTG3 (PMID 39087390)
